PLEKHA8: pathway-derived functional interactions
Reactome functional interaction network. Organism: Homo sapiens.

PLEKHA8 is functionally linked, without direction, to [same complex, shared input] ARF1.